Oxygen sensing pathway of HIF1A
Oxygen: viral friend or foe?. Esther Shuyi Gan, et al. Virol J. 2020;17:115. PMC7385969, F1

The oxygen sensing pathway of HIF1α. HIF is the master regulator of the cellular hypoxic response. Under normoxic conditions, HIF1α is hydroxylated in an oxygen dependent manner and tagged for degradation by VHL complexes. In low oxygen environments, HIF1α is stabilized due to the lack of oxygen, translocate to the nucleus and forms a heterodimer with HIF1β and other cofactors to activate transcription of hypoxia inducible genes. Viruses that are able to stabilize HIF1a under atmospheric conditions by inhibiting PHD or VHL interactions are shown in the top panel
